SBML model, repository sybila/biodivine-boolean-models: Death Receptor Signaling

Publication: PMID 20221256

Cytokines such as TNF and FASL can trigger death or survival depending on cell lines and cellular conditions. The mechanistic details of how a cell chooses among these cell fates are still unclear. The understanding of these processes is important since they are altered in many diseases, including cancer and AIDS. Using a discrete modelling formalism, we present a mathematical model of cell fate decision recapitulating and integrating the most consistent facts extracted from the literature. This model provides a generic high-level view of the interplays between NFkappaB pro-survival pathway, RIP1-dependent necrosis, and the apoptosis pathway in response to death receptor-mediated signals. Wild type simulations demonstrate robust segregation of cellular responses to receptor engagement. Model simulations recapitulate documented phenotypes of protein knockdowns and enable the prediction of the effects of novel knockdowns. In silico experiments simulate the outcomes following ligand removal at different stages, and suggest experimental approaches to further validate and specialise the model for particular cell types. We also propose a reduced conceptual model implementing the logic of the decision process. This analysis gives specific predictions regarding cross-talks between the three pathways, as well as the transient role of RIP1 protein in necrosis, and confirms the phenotypes of novel perturbations. Our wild type and mutant simulations provide novel insights to restore apoptosis in defective cells. The model analysis expands our understanding of how cell fate decision is made. Moreover, our current model can be used to assess contradictory or controversial data from the literature. Ultimately, it constitutes a valuable reasoning tool to delineate novel experiments.

Compartments: extracellular; cytosol

Species
- FASL: symbol S_5; in extracellular; fixed. Fas ligand (TNF superfamily, member 6) UniProt Accession ID: P48023
- TNF: symbol S_23; in extracellular; fixed. tumor necrosis factor (TNF superfamily, member 2) UniProt Accession ID: P01375
- FADD: symbol S_28; in extracellular; fixed. Fas (TNFRSF6)-associated via death domain [Homo sapiens(human)] Uniprot ID: Q13158
- TNFR: symbol S_1; in cytosol; initial 0; levels 0-1. TNFR represents the engagement of TNF receptor by TNF [1]. Tumor necrosis factor receptor superfamily, member 1A [Homo sapiens
- CASP3: symbol S_2; in cytosol; initial 0; levels 0-1. Caspase 3, apoptosis-related cysteine peptidase [Homo sapiens
- SMAC: symbol S_3; in cytosol; initial 0; levels 0-1. Diablo, IAP-binding mitochondrial protein [Homo sapiens(human)]
- DISC-TNF: symbol S_4; in cytosol; initial 0; levels 0-1. DISC-TNF (TNF complex II) is a protein complex that acts as a signaling platform that assembles following TNFR1 engagement [1].
- BAX: symbol S_6; in cytosol; initial 0; levels 0-1. BAX represents BAX (or BAK) activation by insertion into the outer membrane of mitochondria and oligomerization [1]. BCL2-associated X protein [
- RIP1ub: symbol S_7; in cytosol; initial 0; levels 0-1. RIP1ub represents the K63-linked ubiquitin conjugation of RIP1 [1]. Receptor (TNFRSF)-interacting serine-threonine kinase 1 [Homo sapiens
- MPT: symbol S_8; in cytosol; initial 0; levels 0-1. MPT represents the permeabilization of necrotic mitochondria [1].
- DISC-FAS: symbol S_9; in cytosol; initial 0; levels 0-1. DISC-FAS is a protein complex that acts as a signaling platform [1].
- RIP1k: symbol S_10; in cytosol; initial 0; levels 0-1. RIP1K represents to the kinase activity of RIP1 [1]. Receptor (TNFRSF)-interacting serine-threonine kinase 1 [Homo sapiens
- CASP8: symbol S_11; in cytosol; initial 0; levels 0-1. Caspase 8, apoptosis-related cysteine peptidase [Homo sapiens
- NonACD: symbol S_12; in cytosol; initial 0; levels 0-1. Represents Non-apoptotic Cell Death [1].
- IKK: symbol S_13; in cytosol; initial 0; levels 0-1. Inhibitor of kappa light polypeptide gene enhancer in B-cells, kinase beta [Homo sapiens(human)]
- RIP1: symbol S_14; in cytosol; initial 0; levels 0-1. Receptor (TNFRSF)-interacting serine-threonine kinase 1 [Homo sapiens(human
- ATP: symbol S_15; in cytosol; initial 0; levels 0-1. Adenosine Triphosphate Pubchem ID: 5957
- cIAP: symbol S_16; in cytosol; initial 0; levels 0-1. cIAP stands for cIAP1 or cIAP2 [1]. Baculoviral IAP repeat containing 3 [Homo sapiens
- cFLIP: symbol S_17; in cytosol; initial 0; levels 0-1. CASP8 and FADD-like apoptosis regulator [Homo sapiens(human)]
- ROS: symbol S_18; in cytosol; initial 0; levels 0-1. Represents reactive oxygen intermediaries/species.
- XIAP: symbol S_19; in cytosol; initial 0; levels 0-1. X-linked inhibitor of apoptosis [Homo sapiens (human)]
- NFkB: symbol S_20; in cytosol; initial 0; levels 0-1. Nuclear factor of kappa light polypeptide gene enhancer in B-cells 1 [Homo sapiens(human)] UniProt Accession ID: P19838
- MOMP: symbol S_21; in cytosol; initial 0; levels 0-1. Represents mitochondrial outer membrane permeabilisation [1].
- apoptosis: symbol S_22; in cytosol; initial 0; levels 0-1. Represents the cell event: apoptosis [1, 2].
- apoptosome: symbol S_24; in cytosol; initial 0; levels 0-1. Represents the apoptosome, an multimeric protein complex that mediates the activation of apoptosis [1,2].
- survival: symbol S_25; in cytosol; initial 0; levels 0-1. Represents cell survival [1].
- Cyt_c: symbol S_26; in cytosol; initial 0; levels 0-1. Cyt_c represents the release of cytochrome c from the mitochondria [1]. Cytochrome c
- BCL2: symbol S_27; in cytosol; initial 0; levels 0-1. B-Cell CLL/lymphoma 2 UniProt ID: P10415 Gene Name: BCL2 Gene ID: 596

Logical rules
- TNFR: level 1 if S_23 = 1; otherwise 0
   inputs: TNF (activates)
   TNF binds its receptor and activates it [1].
- CASP3: level 1 if S_24 = 1 and not (S_19 = 1); otherwise 0
   inputs: apoptosome (activates), XIAP (inhibits)
   The apoptosome activates CASP3 and XIAP deactivates CASP3 and is dominant over the activity of apoptosome [1].
- SMAC: level 1 if S_21 = 1; otherwise 0
   inputs: MOMP (activates)
   MOMP activates SMAC [1].
- DISC-TNF: level 1 if S_1 = 1 and S_28 = 1; otherwise 0
   inputs: TNFR (activates), FADD (activates)
   FADD and TNFR must both be active to form DISC-TNF [1,2].
- BAX: level 1 if S_11 = 1 and not (S_27 = 1); otherwise 0
   inputs: CASP8 (activates), BCL2 (inhibits)
   Casp8 activates Bax, while BCL2 inhibits BAX and is dominant over the activity of Casp8 [1].
- RIP1ub: level 1 if S_16 = 1 and S_14 = 1; otherwise 0
   inputs: RIP1 (activates), cIAP (activates)
   RIP1 and cIAP are both required for activation of RIP1ub [1].
- MPT: level 1 if S_18 = 1 and not (S_27 = 1); otherwise 0
   inputs: BCL2 (inhibits), ROS (activates)
   MPT is activated by ROS and deactivated by BCL2. BCL2 is dominant over ROS [1].
- DISC-FAS: level 1 if S_5 = 1 and S_28 = 1; otherwise 0
   inputs: FASL (activates), FADD (activates)
   FADD and FASL activate DISC-FAS [1,2].
- RIP1k: level 1 if S_14 = 1; otherwise 0
   inputs: RIP1 (activates)
    RIP1 activates RIP1k [1,2].
- CASP8: level 1 if S_4 = 1 and not (S_17 = 1) or S_2 = 1 and not (S_17 = 1) or S_9 = 1 and not (S_17 = 1); otherwise 0
   inputs: DISC-TNF (activates), DISC-FAS (activates), cFLIP (inhibits), CASP3 (activates)
   CASP3, DISC-FAS and DISC-TNF are each independent activators of CASP8. cFLIP is a negative regulator of CASP8 and is dominant over all positive regulators [1].
- NonACD: level 1 if not (S_15 = 1) or not (S_15 = 1); otherwise 0
   inputs: ATP (inhibits)
   NonACD is activate in the absence of ATP [1].
- IKK: level 1 if S_7 = 1; otherwise 0
   inputs: RIP1ub (activates)
   RIP1ub activates IKK [1].
- RIP1: level 1 if S_9 = 1 and not (S_11 = 1) or S_1 = 1 and not (S_11 = 1); otherwise 0
   inputs: CASP8 (inhibits), TNFR (activates), DISC-FAS (activates)
   RIP1 can be activated by TNFR or DISC-FAS, but is deactivated by CASP8 [1].
- ATP: level 1 if not (S_8 = 1); otherwise 0
   inputs: MPT (inhibits)
   MPT deactivates ATP [1].
- cIAP: level 1 if S_16 = 1 and not (S_3 = 1) or S_20 = 1 and not (S_3 = 1); otherwise 0
   inputs: SMAC (inhibits), cIAP (activates), NFkB (activates)
   NFkB and cIAP activate cIAP. SMAC deactivates cIAP and is dominant over both activators [1].
- cFLIP: level 1 if S_20 = 1; otherwise 0
   inputs: NFkB (activates)
   NFkB activates cFLIP [1].
- ROS: level 1 if S_8 = 1 and not (S_20 = 1) or S_10 = 1 and not (S_20 = 1); otherwise 0
   inputs: RIP1k (activates), MPT (activates), NFkB (inhibits)
   MPT and RIP1k can each activate ROS, while NFkB inhibits ROS and is dominant over both activators [1].
- XIAP: level 1 if S_20 = 1 and not (S_3 = 1); otherwise 0
   inputs: SMAC (inhibits), NFkB (activates)
   NFkB activates XIAP, while SMAC inhibits XIAP and is dominant over NFkB [1].
- NFkB: level 1 if S_13 = 1 and not (S_2 = 1); otherwise 0
   inputs: IKK (activates), CASP3 (inhibits)
   IKK activates NFkB, while CASP3 deactivates NFkB and is dominant over IKK [1].
- MOMP: level 1 if S_6 = 1 or S_8 = 1; otherwise 0
   inputs: BAX (activates), MPT (activates)
   MOMPcan be activated by either BAX or MPT [1].
- apoptosis: level 1 if S_2 = 1; otherwise 0
   inputs: CASP3 (activates)
   Casp3 activates apoptosis [1,2,3].
- apoptosome: level 1 if S_26 = 1 and S_15 = 1 and not (S_19 = 1); otherwise 0
   inputs: Cyt_c (activates), ATP (activates), XIAP (inhibits)
   Cyt_c and ATP are bother required for the activation of the apoptosome. XIAP is a negative regulator of the apoptosome and is dominant over both positive regulators [1].
- survival: level 1 if S_20 = 1; otherwise 0
   inputs: NFkB (activates)
   NFkB activates survival [1].
- Cyt_c: level 1 if S_21 = 1; otherwise 0
   inputs: MOMP (activates)
   MOMP activates Cyt_c [1].
- BCL2: level 1 if S_20 = 1; otherwise 0
   inputs: NFkB (activates)
   NFkB activated BCL2 [1].